ING4: innate immunity interactions
Curated in InnateDB. Organism: Homo sapiens.

- ING4 interacts with CEBPD (physical association; ING4 dna). chromatin immunoprecipitation assay, keratinocyte, breast, PMID 21072181
- ING4 interacts with CREB1 (physical association; ING4 dna). chromatin immunoprecipitation assays, embryonic kidney cell line, PMID 15753290